One subsystem of Published model iMP429_fixed, a genome-scale metabolic model of an organism that the file does not name: 1 reaction and 7 genes.
The model file names no subsystems; reactions are grouped by the subsystem or pathway that their identifiers have in BiGG, VMH, KEGG or MetaCyc, so a group may be only a fragment of its pathway.

- alpha-D-Ribose 5-phosphate + Uracil => H2O + Pseudouridine 5'-phosphate in the cytosol. pseudouridylate synthase, encoded by stu0995 or stu1456 or stu1505 or stu0522 or stu0211 or stu0122 or stu0262.

Subsystem: Translation